Subunit: HMGB1
Organism: Homo sapiens

Complexes listed under this subunit:
1. HMGB1, AGER [PDB; PDB:8i9m]